Organism: Homo sapiens
Assembly: Heterotetramer

Components:
- CCNF (Cyclin-F, UniProt P41002), 1 copy
- RBX1 (E3 ubiquitin-protein ligase RBX1, UniProt P62877), 1 copy
- SKP1 (S-phase kinase-associated protein 1, UniProt P63208), 1 copy
- CUL1 (Cullin-1, UniProt Q13616), 1 copy

EC: 2.3.2.27
PDB structures: 1LDJ
Evidence: biological system reconstruction evidence based on inference from background scientific knowledge used in manual assertion (ECO:0005547)
References: PMID 20596027, PMID 15520277, PMID 34445249

Complex: SCF E3 ubiquitin ligase complex, CCNF variant
Complex Portal accession: CPX-7846
Also called: SCF E3 ubiquitin ligase complex, FBXO1 variant; SCF-CCNF complex; SCF-FBXO1 complex; CRL1-FBXO1 complex; CRL-CCNF

E3 ubiquitin ligase which catalyzes the transfer of ubiquitin from an E2 enzyme to a substrate bound to a substrate receptor by promoting the formation of an isopeptide bond between the Ub carboxy-terminus and specific lysine side chains on the substrate. SCF-CCNF target proteins include CP110 (O43303) during G2 phase, the complex thereby acts as an inhibitor of centrosome reduplication. It also ubiquitinylates E2F1 (Q01094) during the G2/M phase of the cell cycle, preventing DNA replication stress.

Properties: The cullin protein (CUL1) acts as an assembly factor that provides a scaffold for assembly of a RING box-domain protein (RBX1), the adaptor protein (SKP1) and a substrate receptor. CUL1 consists of an N-terminal helical region that adopts a long stalk-like structure and binds the SKP1-F box protein, and a C-terminal globular domain that binds RBX1. CUL1 binds the SKP1-F box protein complex through the N-terminal portion of its first cullin repeat interacting with both SKP1 and the F-box motif

Gene Ontology: SCF ubiquitin ligase complex (GO:0019005); SCF-dependent proteasomal ubiquitin-dependent protein catabolic process (GO:0031146); regulation of cell cycle process (GO:0010564); ubiquitin binding (GO:0043130); ubiquitin protein ligase activity (GO:0061630)